Reaction: iron dichloride (MNXM57748) [side 1] = iron dichloride (MNXM57748) [side 2]
Mass and charge balanced. Transport between compartments.
Compounds:
- iron dichloride (MNXM57748; chebi:30812), Cl2Fe, charge 0, SMILES Cl[Fe]Cl

The same reaction in each source database:
- ModelSEED: FeCl2 [inside] = FeCl2 [outside]

Names: TrnRxn_cpd26290

Source identifiers: ModelSEED rxn39216
MetaNetX MNXR182819
